Automatic matches of the figure's words to Homo sapiens gene names (unchecked): HPR, CA1, TNFSF14, ATP5F1A, ATP5F1B, ATP5F1C, ATP5F1D, ATP5F1E, ATP5MK, ATP5ME, ATP5MF, ATP5MG, ATP5MJ, ATP5PB, ATP5PD, ATP5PF, ATP5PO, ATP5IF1, ATP5MC1, ATP5MC2, ATP5MC3, ATP8A2, SCGB2A2, DECR1, WDTC1, PSEN2, TFF1, TAS2R64P, PLK3, TPI1, ARHGEF5, TIMELESS, HAVCR1, LPAR3, IREB2, GPR151

Caption: S-Nitrosylated proteins involved in photosynthesis. Top and middle, Diagrams of the light reactions and the Calvin cycle (the dark reaction) of photosynthesis, respectively. S-Nitrosylated enzymes or proteins are highlighted in red with accession numbers (for detailed annotation of these proteins, see Supplemental Tables S1 and S5). Other enzymes or proteins in the pathway are not shown. Bottom, Other S-nitrosylated proteins annotated as related to photosynthesis. S-Nitrosylated proteins identified by site-specific proteomics are marked by red asterisks.
Paper: Site-Specific Nitrosoproteomic Identification of Endogenously S-Nitrosylated Proteins in Arabidopsis. Jiliang Hu, et al. Plant Physiol. 2015 Apr;167(4):1731-1746. PMC4378176, F6
Pathway figure: S-Nitrosylated proteins involved in photosynthesis
